Dinitrochlorobenzene
Rattus, Comparative Toxicogenomics Database, MeSH D004137

Interactions in context:
- GSTA2 protein affects the metabolism of [Dinitrochlorobenzene co-treated with Glutathione] (PMID 2375757)
- GSTA2 protein affects the metabolism of [Dinitrochlorobenzene co-treated with Glutathione analog] (PMID 2375757)
- GSTA3 protein affects the metabolism of [Dinitrochlorobenzene co-treated with Glutathione] (PMID 2375757)
- GSTA3 protein affects the metabolism of [Dinitrochlorobenzene co-treated with Glutathione analog] (PMID 2375757)
- GSTM1 protein affects the metabolism of Dinitrochlorobenzene (PMID 11368767)
- GSTM1 protein affects the metabolism of [Dinitrochlorobenzene analog co-treated with Glutathione] (PMID 8867999)
- GSTM1 protein affects the metabolism of [Dinitrochlorobenzene co-treated with Glutathione] (PMID 2375757)
- GSTM1 protein affects the metabolism of [Dinitrochlorobenzene co-treated with Glutathione analog] (PMID 2375757)
- GSTM2 protein affects the metabolism of [Dinitrochlorobenzene co-treated with Glutathione] (PMID 2375757)
- GSTM2 protein affects the metabolism of [Dinitrochlorobenzene co-treated with Glutathione analog] (PMID 2375757)
- GSTM4 protein mutant form affects the metabolism of Dinitrochlorobenzene (PMID 11368767)
- GSTT2 protein affects the metabolism of Dinitrochlorobenzene (PMID 8645195)
